# Dihydroprecondylocarpine acetate
KEGG compound C22935

## Properties
- Formula: C23H29N2O4
- Exact mass: 397.2127
- Mol weight: 397.49

## Reactions
- Dihydroprecondylocarpine acetate + NADP+ <=> Precondylocarpine acetate + NADPH + H+ (R13345, EC 1.3.1.128)
- Dihydroprecondylocarpine acetate <=> Dehydrosecodine + Acetate (R13376, EC 1.3.1.128)

## Pathways
- Indole alkaloid biosynthesis (map00901)
- Metabolic pathways (map01100)
- Biosynthesis of secondary metabolites (map01110)

## Modules
- Vinblastine biosynthesis, geissoschizine => vinblastine (M00965)

## Cross-references
- PubChem: 497620286
